Fluorescence Imaging of Epidermal Growth Factor Receptor Tyrosine Kinase Inhibitor Resistance in Non-Small Cell Lung Cancer
Fluorescence Imaging of Epidermal Growth Factor Receptor Tyrosine Kinase Inhibitor Resistance in Non-Small Cell Lung Cancer. Marisa L. Martin-Fernandez. Cancers (Basel). 2022 Feb;14(3):686. PMC8833717, F3

Stimulation of the mitochondrial-dependent intrinsic apoptosis pathway by gefitinib and erlotinib. This pathway is marked by a key event—mitochondrial outer membrane permeabilization (MOMP)—which results in the release of cytochrome c from the mitochondrial intermembrane space. MOMP can be triggered by the activation of BH3-only proteins of the BCL-2 family [] following their post-translational modification (e.g., phosphorylation) []. Activated BH3-only proteins generally stimulate MOMP by inducing the oligomerization of BCL2-associated X protein (BAX) and/or BCL2 antagonist or killer (BAK) in the outer mitochondrial membrane, thereby forming supramolecular channels that mediate the liberation of cytochrome c []. At the cytosol, cytochrome c triggers the assembly of a caspase-activating complex between caspase 9 and apoptotic protease-activating factor 1 []. TKI inhibition can stimulate the transactivation of genes encoding pro-apoptotic proteins (such as the BH3-only protein p53-upregulated modulator of apoptosis (PUMA)). Gefitinib and erlotininib can also activate the so-called death receptor FAS, leading to activation of caspase 8 [,]. Caspase 8 proteolytically activates downstream effector caspases or truncates the BH3-only protein BID (BH3-interacting domain death agonist), which co-activates the intrinsic pathway of apoptosis by translocating to mitochondria. Caspase-8 interacts with caspase-9 to activate the executioner caspase-3, which coordinates the destruction of cellular structures, such as DNA fragmentation or degradation of cytoskeletal proteins []. Fluorescence image inserts: left: Live cell image of exogenous GFP-BAX expressed in D407 cells (immortalized human retinal pigment epithelial cells); right: same area imaged after inducing apoptosis using 1 μM staurosporine prepared in DMSO. Images were taking using a spinning disk confocal microscope, which is ideal for fast 3D imaging of live cells and using an EM-CCD camera. Scale bar = 5 μm. Images reproduced from [].

Text mining of the figure suggests these Homo sapiens genes: BAD, BAX, XIAP, FAS
Text mining of the figure suggests these Mus musculus genes: Bad, It, Bax, Xiap, Fas
